# Bliretrigine (JAN/INN)
KEGG drug D12616

## Properties
- Formula: C20H24N4O2
- Exact mass: 352.1899
- Mol weight: 352.43

## Efficacy
- Analgesic, Sodium channel blocke

## Targets
- SCN1A
- SCN2A
- SCN3A
- SCN4A
- SCN5A
- SCN8A
- SCN9A
- SCN10A
- SCN11A

## Pathways of the targets
- Adrenergic signaling in cardiomyocytes (hsa04261)
- Dopaminergic synapse (hsa04728)

## Classification
- Target-based classification of drugs > Ion channels > Voltage-gated ion channels > Sodium channels > SCN1A
- Target-based classification of drugs > Ion channels > Voltage-gated ion channels > Sodium channels > SCN2A
- Target-based classification of drugs > Ion channels > Voltage-gated ion channels > Sodium channels > SCN3A
- Target-based classification of drugs > Ion channels > Voltage-gated ion channels > Sodium channels > SCN4A
- Target-based classification of drugs > Ion channels > Voltage-gated ion channels > Sodium channels > SCN5A
- Target-based classification of drugs > Ion channels > Voltage-gated ion channels > Sodium channels > SCN8A
- Target-based classification of drugs > Ion channels > Voltage-gated ion channels > Sodium channels > SCN9A
- Target-based classification of drugs > Ion channels > Voltage-gated ion channels > Sodium channels > SCN10A
- Target-based classification of drugs > Ion channels > Voltage-gated ion channels > Sodium channels > SCN11A

## Cross-references
- CAS: 1233229-75-8
- PubChem: 497621029
